EC 1.13.11.39: biphenyl-2,3-diol 1,2-dioxygenase

Reaction catalysed:
- biphenyl-2,3-diol + O2 = 2-hydroxy-6-oxo-6-phenylhexa-2,4-dienoate + H(+)
Other names: 2,3-dihydroxybiphenyl dioxygenase
Comments:
- This enzyme participates in the degradation pathway of biphenyl and PCB (poly chlorinated biphenyls), and catalyzes the first ring cleavage step by incorporating two oxygen atoms into the catechol ring formed by EC 1.3.1.56.
- The enzyme from the bacterium Burkholderia xenovorans LB400 can also process catechol, 3-methylcatechol, and 4-methylcatechol, but less efficiently.
- The enzyme from the carbazole-degrader Pseudomonas resinovorans strain CA10 also accepts 2'-aminobiphenyl-2,3-diol.
- The enzyme from Ralstonia sp. SBUG 290 can also accept 1,2-dihydroxydibenzofuran and 1,2-dihydroxynaphthalene.
- The enzyme is strongly inhibited by the substrate.
- Not identical with EC 1.13.11.2.
Class: Oxidoreductases (EC 1.-.-.-) > Acting on single donors with incorporation of molecular oxygen (oxygenases). The oxygen incorporated need not be derived from O2 (EC 1.13.-.-) > With incorporation of two atoms of oxygen (EC 1.13.11.-)
Rhea reactions: biphenyl-2,3-diol + O2 = 2-hydroxy-6-oxo-6-phenylhexa-2,4-dienoate + H(+) (RHEA:14413)
Cofactors recorded on its proteins: Fe(2+) (7), Mn(2+) (1)
Pathways recorded on its proteins:
- Xenobiotic degradation; biphenyl degradation; 2-hydroxy-2,4-pentadienoate and benzoate from biphenyl (8)

Swiss-Prot proteins (8 in 6 organisms):
- Geobacillus genomosp. 3: bphC (Q8GR45)
- Metapseudomonas furukawaii (Pseudomonas furukawaii): bphC (P08695)
- Paraburkholderia xenovorans (strain LB400): bphC (P47228)
- Pseudomonas sp. (strain KKS102): bphC (P17297)
- Rhodococcus globerulus: bphC1 (P47231), bphC2 (P47232), bphC3 (P47233)
- Sphingomonas paucimobilis (Pseudomonas paucimobilis): bphC (P11122)
